Category: Cocaine Dependence
Organism: Homo sapiens
Source: DisGeNet, disease

Members (121):
- ADRA1A, AGO2, ANKK1, APOL2, ARC, ARRB2, ATP9B, AVP, BCHE, BDNF, CALM1, CALM2, CALY, CAMK2A, CAMK2B, CAMK4, CARTPT, CCKBR, CCSER1, CDK5, CDNF, CES1, CES2, CHRM5, CHRNA3, CHRNA5, CHRNB3, CHRNB4, CLOCK, CNR1, COL21A1, COMT, CREB1, CRH, CRHBP, CRHR1, CRHR2, DBH, DNAH8, DRD1, DRD2, DRD3, EGR1, EHMT2, ESR2, FAM53B, FDFT1, FGF2, FOS, FOSB
- GABBR1, GABRA2, GABRG2, GAD1, GAD2, GALR1, GCC1, GDNF, GHRL, GPHN, GPSM1, GRIA1, GRIA2, GRIN1, GRK3, GRM5, GSTP1, HCRT, HCRTR1, HDAC4, HDAC5, HOMER1, HOMER2, HTR1A, HTR1B, HTR2A, ICE2, ILK, JUND, KLHL5, LRRC7, MANEA, MAOA, MAPK1, MAPK3, MC4R, MECP2, NCS1, NGF, NPS, NPY, NPY2R, NR3C1, NSF, NTRK2, OPRD1, OPRK1, OPRM1, PAWR, PDYN
- PER1, PER2, POMC, PRL, PRMT6, RPS6KA5, SCARB1, SIGMAR1, SLC18A2, SLC1A2, SLC6A3, SLC6A4, SMAD3, SMARCA4, SNCA, SRCIN1, SYT13, TACR3, TENM3, TPH2, TYK2